Organism: Kluyveromyces lactis (strain ATCC 8585 / CBS 2359 / DSM 70799 / NBRC 1267 / NRRL Y-1140 / WM37) (Yeast) (Candida sphaerica)

Member: Transketolase, gene TKL1 (KLLA0B09152g), UniProt Q12630, EC 2.2.1.1
  D-sedoheptulose 7-phosphate + D-glyceraldehyde 3-phosphate = aldehydo-D-ribose 5-phosphate + D-xylulose 5-phosphate [RHEA:10508]
  Cofactors: Mg(2+), Ca(2+), Mn(2+), Co(2+), thiamine diphosphate
  Evidence for the pathway: curator inference

Sub-pathway: D-ribose 5-phosphate from D-ribulose 5-phosphate (non-oxidative stage)
Step 1 of 1: Ribose-5-phosphate isomerase, gene RKI1 (KLLA0C13541g), UniProt Q6CTD5, EC 5.3.1.6
  aldehydo-D-ribose 5-phosphate = D-ribulose 5-phosphate [RHEA:14657]
  Location: Cytoplasm

Sub-pathway: D-glyceraldehyde 3-phosphate and beta-D-fructose 6-phosphate from D-ribose 5-phosphate and D-xylulose 5-phosphate (non-oxidative stage)
Step 2 of 3: Transaldolase, gene TAL1 (KLLA0A02607g), UniProt P34214, EC 2.2.1.2
  D-sedoheptulose 7-phosphate + D-glyceraldehyde 3-phosphate = D-erythrose 4-phosphate + beta-D-fructose 6-phosphate [RHEA:17053]
  Function: Transaldolase involved in the non-oxidative phase in the pentose phosphate pathway. Catalyzes the reversible conversion of sedoheptulose-7-phosphate and D-glyceraldehyde 3-phosphate into erythrose-4-phosphate and beta-D-fructose 6-phosphate. Transaldolase is important for the balance of metabolites in the pentose-phosphate pathway.

Sub-pathway: D-ribulose 5-phosphate from D-glucose 6-phosphate (oxidative stage)
Step 1 of 3: Glucose-6-phosphate 1-dehydrogenase, gene ZWF (KLLA0D19855g), UniProt P48828, EC 1.1.1.49
  D-glucose 6-phosphate + NADP(+) = 6-phospho-D-glucono-1,5-lactone + NADPH + H(+) [RHEA:15841]
  Evidence for the pathway: curator inference

Pathway: pentose phosphate pathway (carbohydrate degradation) in Kluyveromyces lactis (strain ATCC 8585 / CBS 2359 / DSM 70799 / NBRC 1267 / NRRL Y-1140 / WM37) (Yeast) (Candida sphaerica).
